propane degradation I in Streptomyces coelicolor A3(2)
Subsystem of Sco-GEM, a genome-scale metabolic model of Streptomyces coelicolor A3(2). It holds 3 reactions and 8 genes.
The model file names no subsystems; reactions are grouped by the subsystem or pathway that their identifiers have in BiGG, VMH, KEGG or MetaCyc, so a group may be only a fragment of its pathway.

- H2O + methylacetate => Acetate + H+ + Methanol in the cytoplasm. methyl acetate hydrolase, encoded by G_SCO6656.
- H+ + NADH + O2 + propane => propan-2-ol + H2O + NAD+ in the cytoplasm. propane 2-monooxygenase (EC 1.14.13.227), encoded by G_SCO0103.
- propan-2-ol + NAD+ <=> Acetone + H+ + NADH in the cytoplasm. propan-2-ol dehydrogenase;isopropanol dehydrogenase, encoded by G_SCO6706 or G_SCO0179 or SCO1174 or SC9H11.16c. or 2SCD60.21c or SCO0259.